Pathway figure: CCC network of CD8+ exhausted cells with non-T cells in TME
Paper: Causal modeling reveals cell–cell communication dynamics in the tumor microenvironment during anti-PD-1 therapy in breast cancer patients. Aodong Qiu, et al. Brief Bioinform. 2026 Mar;27(2). PMC13092271, F8
Text mining of the figure suggests these Homo sapiens genes: ITGB1, VCAM1, COL1A1, ITGA1, CCR4, CCL5, CCR2, ITGAL, ITGB2, TNF, TNFRSF1A, TNFSF14, TNFRSF14, ITGA4, TNFSF10, IFNLR1, IFNL1, FAS, FASLG, CXCR3, ACKR2, CCL4, RPS19, CSF1, CSF1R, LTBR, LTB

Caption: Summary of CCC network of CD8+ exhausted cells with non-T cells in TME. a, The CCC network of CD8+ exhausted cells with non-T cells. b, A dot plot of pathway interactions between CD8+ exhausted T cells and M1-like TAMs
